methionine---glyoxylate transaminase
EC 2.6.1.73
Class: Transferases > Transferring nitrogenous groups > Transaminases
Systematic name: L-methionine:glyoxylate aminotransferase
Also called: methionine-glyoxylate aminotransferase; MGAT

## Reaction
  L-methionine + glyoxylate = 4-(methylsulfanyl)-2-oxobutanoate + glycine

## Reactions in KEGG
  L-Methionine + Glyoxylate <=> 4-Methylthio-2-oxobutanoic acid + Glycine (R00652)

## Substrates
  L-methionine; glyoxylate

## Products
  4-(methylsulfanyl)-2-oxobutanoate; glycine

## Comment
  L-Glutamate can also act as donor.

## History
  EC 2.6.1.73 created 1992

## References
  Glover JR et al. Allylglucosinolate biosynthesis in Brassica carinata. Phytochemistry 27:1345-1348 (1988)
